Notch signaling: an emerging therapeutic target for cancer treatment
Targeting Notch signalling pathway of cancer stem cells. Vandana Venkatesh, et al. Stem Cell Investig. 2018;5:5. PMC5897708, F2

Notch signaling: an emerging therapeutic target for cancer treatment. Diagram—Notch receptor activation and therapeutic target in clinical development. Notch signaling is initiated by ligand binding to Notch receptor, which undergoes a two-step proteolytic cleavage by ADAM family proteases and γ-secretase, releasing the Notch intracellular domain (NICD). The NICD translocates to the nucleus where it binds to CSL and converts the complex from a repressor to an activator of Notch target genes. Notch signaling could be inhibited by two major classes of Notch inhibitors: γ-secretase inhibitors and monoclonal antibodies directing against Notch receptors or ligands. Fragment—NEXT, Notch extracellular truncated; CSL, C protein binding factor 1/Suppressor of Hairless/Lag-1; NEC, Notch extracellular subunit; NTM, Notch transmembrane.

Candidate Homo sapiens genes, from OCR of the figure and alias matching: PSMB6, YY1, DLL1, NTM, CSHL1, RBPJ, SMPX
